Hippo-YAP signaling network
Integration of Hippo-YAP signaling with metabolism. Consuelo Ibar, et al. Dev Cell. ;54(2):256-267. PMC7373816, F1

A simplified schematic of the Hippo-YAP signaling network. Environmental cues regulate MST1/2, MAP4K4 and LATS1/2 kinase activity in the Hippo signaling pathway. LATS1/2 represses YAP proteins activity by phosphorylation, which promotes their degradation by the recruitment of SCFβ-TRCP E3 ubiquitin ligase and their cytoplasmic localization by 14-3-3 proteins. YAP proteins are also regulated independently of Hippo signaling, including through phosphorylation of YAP proteins at the same sites (NDR1/2, PRP4K) or at different sites (Src, NLK, CDK7) from those targeted by LATS1/2, and also by other mechanisms including cytoplasmic sequestration to Expanded (Ex) in Drosophila or AMOT in mammals. Active YAP proteins accumulate inside the nucleus inducing gene expression by binding with different transcription factors, mainly TEADs.

Text mining of the figure suggests these Homo sapiens genes: SRC, MAP4K4, CDK7, NLK, MST1, LATS1, SAV1, AMOT
Text mining of the figure suggests these Mus musculus genes: Src, Map4k4, Cdk7, Nlk, Mst1, Lats1, Sav1, Amot
